Phc2 (MGI:MGI:1860454)
GO-CAM causal activity model. Organism: Mus musculus.

Annotated activities:
- Phc2 acts causally upstream of or within spermatogenesis [genetic interaction: PMID 17215307]
- Phc2 has protein binding; input Topors [physical interaction: PMID 15735665]
Other statements:
- Phc2 (located in heterochromatin) [direct assay: PMID 18311137]
- Phc2 (located in nucleus) [direct assay: PMID 12034499]
- Phc2 (part of PRC1 complex) [direct assay: PMID 16359901]